Organism: Bos taurus
Type: enzyme
General function: Translation, ribosomal structure and biogenesis

Associated metabolites:
Uridine; Pseudouridine

Protein: Pseudouridylate synthase (gene PUSL1, UniProt A6QP68, BMDBP00579)